MNXR149421: beta-galactoside alpha-2,3-sialyltransferase

Reaction: CMP (MNXM1103302) + a globoside MSGG (d18:1(4E)) (MNXM13384) = CMP-N-acetyl-beta-neuraminate (MNXM1103953) + a globoside GalGb4Cer (d18:1(4E)) (MNXM1104504)
Not balanced or not checked.
Compounds:
- CMP (MNXM1103302; chebi:60377), C9H12N3O8P, charge -2, SMILES NC1=NC(=O)N([C@@H]2O[C@H](COP(=O)([O-])[O-])[C@@H](O)[C@H]2O)C=C1
- a globoside MSGG (d18:1(4E)) (MNXM13384; chebi:140718), C62H105N3O36*, charge -1, SMILES [*]C(=O)N[C@@H](CO[C@@H]1O[C@H](CO)[C@@H](O[C@@H]2O[C@H](CO)[C@H](O[C@H]3O[C@H](CO)[C@H](O)[C@H](O[C@@H]4O[C@H](CO)[C@H](O)[C@H](O[C@@H]5O[C@H](CO)[C@H](O)[C@H](O[C@]6(C(=O)[O-])C[C@H](O)[C@@H](NC(C)=O)[C@H]([C@H](O)[C@H](O)CO)O6)[C@H]5O)[C@H]4NC(C)=O)[C@H]3O)[C@H](O)[C@H]2O)[C@H](O)[C@H]1O)[C@H](O)/C=C/CCCCCCCCCCCCC
- CMP-N-acetyl-beta-neuraminate (MNXM1103953; chebi:57812), C20H29N4O16P, charge -2, SMILES CC(=O)N[C@H]1[C@H]([C@H](O)[C@H](O)CO)O[C@](OP(=O)([O-])OC[C@H]2O[C@@H](N3C=CC(N)=NC3=O)[C@H](O)[C@@H]2O)(C(=O)[O-])C[C@@H]1O
- a globoside GalGb4Cer (d18:1(4E)) (MNXM1104504; chebi:62571), C51H89N2O28*, charge 0, SMILES [*]C(=O)N[C@@H](CO[C@@H]1O[C@H](CO)[C@@H](O[C@@H]2O[C@H](CO)[C@H](O[C@H]3O[C@H](CO)[C@H](O)[C@H](O[C@@H]4O[C@H](CO)[C@H](O)[C@H](O[C@@H]5O[C@H](CO)[C@H](O)[C@H](O)[C@H]5O)[C@H]4NC(C)=O)[C@H]3O)[C@H](O)[C@H]2O)[C@H](O)[C@H]1O)[C@H](O)/C=C/CCCCCCCCCCCCC
EC numbers: 2.4.3.4 (beta-galactoside alpha-2,3-sialyltransferase)

The same reaction in each source database:
- MetaCyc RXN-18299: CMP-N-acetyl-beta-neuraminate + SSEA-3 => SSEA-4 + CMP + H+
- Rhea 77671: a globoside GalGb4Cer (d18:1(4E)) + CMP-N-acetyl-beta-neuraminate = a globoside MSGG (d18:1(4E)) + CMP + H(+)
- ModelSEED rxn46852: CMP-N-acetylneuraminate + SSEA3 = CMP + H+ + SSEA4
